Caption: A schematic presentation of the flavonoid biosynthetic pathway. Enzyme abbreviations not defined in the text are as follows: PAL, Phe ammonia-lyase; C4H, cinnamate 4-hydroxylase; 4CL, 4-coumaroyl:CoA ligase; CHI, chalcone isomerase; F3H, flavanone 3-hydroxylase; UFGT, UDP Glc-flavonoid 3-O-glucosyl transferase; RT, rhamnosyl transferase.
Paper: A SQUAMOSA MADS Box Gene Involved in the Regulation of Anthocyanin Accumulation in Bilberry Fruits. Laura Jaakola, et al. Plant Physiol. 2010 Aug;153(4):1619-1629. PMC2923880, Figure 4
Pathway figure: A schematic presentation of the flavonoid biosynthetic pathway
